Organism: Pseudomonas aeruginosa PAO1
Source: PAMDB

Proteins
2-amino-4-hydroxy-6-hydroxymethyldihydropteridine pyrophosphokinase (folK, PA4728); 6-carboxy-5,6,7,8-tetrahydropterin synthase (queD, PA2666); Alkaline phosphatase (phoA, PA3296); Aminodeoxychorismate lyase (pabC, PA2964); Bifunctional protein folC (folC, PA3111); Dihydrofolate reductase (folA, PA0350); Dihydrofolate reductase folM (folM, PA3437); Dihydroneopterin aldolase (folB, PA0582); Dihydropteroate synthase (folP, PA4750); Molybdenum cofactor biosynthesis protein C (moaC, PA3918); Molybdopterin synthase catalytic subunit (moaE, PA3916); Molybdopterin synthase sulfur carrier subunit (moaD, PA3917); NADPH-dependent 7-cyano-7-deazaguanine reductase (queF, PA2806); Para-aminobenzoate synthase component 1 (pabB, PA1758); Para-aminobenzoate synthase glutamine amidotransferase component II (pabA, PA0649)

Metabolites
4-Amino-4-deoxychorismate; 6-Carboxy-5,6,7,8-tetrahydropterin; 6-Hydroxymethyl dihydropterin; 6-Hydroxymethyl-dihydropterin pyrophosphate; 7,8-Dihydroneopterin; 7,8-Dihydropteroic acid; 7,8-dihydroneopterin 3'-triphosphate; 7-Aminomethyl-7-carbaguanine; 7-Cyano-7-carbaguanine; ADP; Adenosine monophosphate; Adenosine triphosphate; Ammonia; Chorismate; Cyclic pyranopterin monophosphate; Dihydrofolic acid; Dihydroneopterin monophosphate; Dihydroneopterin triphosphate; Dyspropterin; Folic acid; Formic acid; Glycolaldehyde; Guanosine triphosphate; Hydrogen ion; L-Glutamate; L-Glutamine; Magnesium; Molybdopterin; NAD; NADH; NADP; NADPH; Phosphate; Potassium; Pyrophosphate; Pyruvic acid; Tetrahydrofolic acid; Triphosphate; Water; p-Aminobenzoic acid

Reactions of these enzymes among the pathway's metabolites
1. Dihydrofolic acid + NADP => Folic acid + NADPH + Hydrogen ion; enzyme: Dihydrofolate reductase (folA)
2. Folic acid + 2 NADPH + 2 Hydrogen ion => Tetrahydrofolic acid + 2 NADP; enzyme: Dihydrofolate reductase (folA)
3. Dihydrofolic acid + NADPH + Hydrogen ion => Tetrahydrofolic acid + NADP; enzyme: Dihydrofolate reductase (folA)

Pathway: Folate biosynthesis (PW000908, pae00790)